# HrcA regulon

Organism: Chlamydophila felis Fe/C-56
Source: RegPrecise 3
Regulator type: Transcription factor
Regulation mode: repressor
Size: 5 genes in 2 operons
Method: comparative genomics reconstruction; positions are relative to the first gene's start codon

Regulated operons:
- hcrA-grpE-dnaK. Site: TTAGCATTCTTTAGAGGTGAGTGCTAA at -101 (score 6.2). Genes: hcrA (CF0763): Heat shock response transcriptional regulator HrcA, HrcA family; grpE (CF0764): Heat shock protein GrpE; dnaK (CF0765): Chaperone protein DnaK.
- groS-groL. Site: ATAGCACTTGATATTATTAAGTGCTAA at -113 (score 7.2). Genes: groS (CF0366): Heat shock protein 60 family co-chaperone GroES; groL (CF0365): Heat shock protein 60 family chaperone GroEL.

Biological process: Heat shock response
Effector: Heat shock
Regulator family: HrcA
Regulator locus tag: CF0763
Regulog: HrcA - Chlamydiales
